Data on one enzyme class from the literature (BRENDA) (part 22 of 23)
Reaction: triacylglycerol + H2O = diacylglycerol + a carboxylate
Natural substrates and products in Ralstonia sp. M1: triacylglycerol + H2O -> diacylglycerol + a carboxylate (of several natural oils, e.g. cottonseed oil, corn oil, palm oil, wheatgerm oil, soybean oil, rapeseed oil, coconut oil, linseed oil, peanut oil, and olive oil in descending activity, overview) [Quyen 2005]; tributyrin + H2O -> dibutyrin + butyrate [Quyen 2005]; triolein + H2O -> diolein + oleate (olive oil) [Quyen 2005]
Substrates and products in Ralstonia sp. M1: 4-nitrophenyl caprylate + H2O -> 4-nitrophenol + caprylate (preferred 4-nitrophenyl substrate of the recombinant enzyme) [Quyen 2005]; substrate specificity of the recombinant and the wild-type enzyme, preference for triacylglycerides with short length fatty acids [Quyen 2005]
Substrates and products in Weizmannia coagulans BTS-3: 4-nitrophenyl acetate + H2O -> 4-nitrophenol + acetate [Kumar 2005]; 4-nitrophenyl caprylate + H2O -> 4-nitrophenol + caprylate [Kumar 2005]; 4-nitrophenyl laurate + H2O -> 4-nitrophenol + laurate [Kumar 2005]; 4-nitrophenyl palmitate + H2O -> 4-nitrophenol + palmitate (best substrate) [Kumar 2005]; substrate specificity, the enzyme shows preference for triacylglyceride substrates with long fatty acid chains [Kumar 2005]
Substrates and products in Priestia megaterium ATCC 9885: 4-methylumbelliferyl butyrate + H2O -> 4-methylumbelliferol + butyrate [Ruiz 2002]; 4-nitrophenyl butyrate + H2O -> 4-nitrophenol + butyrate (high activity) [Ruiz 2002]; 4-nitrophenyl caproate + H2O -> 4-nitrophenol + caproate [Ruiz 2002]; 4-nitrophenyl valerate + H2O -> 4-nitrophenol + valerate [Ruiz 2002]; the recombinant enzyme displays high activity on short to medium chain length substrates, and poor activity on C18 substrates, overview, poor activity with 4-nitrophenyl palmitate, 4-nitrophenyl stearate, and 4-methylumbelliferyl oleate [Ruiz 2002]
Substrates and products in Geotrichum candidum Y05: castor oil + H2O -> ? [Yan 2007]; corn oil + H2O -> ? [Yan 2007]; substrate specificity with natural oils and triacylglycerol substrates, overview, the enzyme catalyzes the hydrolysis of triacylglycerols into fatty acids and glycerol at the water-lipid interface and its reverse reaction in non-aqueous solvents [Yan 2007]; olive oil + H2O -> ? [Yan 2007]; soybean oil + H2O -> ? [Yan 2007]
Substrates and products in Geobacillus thermoleovorans YN: 4-nitrophenyl butyrate + H2O -> 4-nitrophenol + butyrate [Soliman 2007]; 4-nitrophenyl caproate + H2O -> 4-nitrophenol + caproate [Soliman 2007]; 4-nitrophenyl caprylate + H2O -> 4-nitrophenol + caprylate [Soliman 2007]; 4-nitrophenyl palmitate + H2O -> 4-nitrophenol + palmitate [Soliman 2007]; substrate specificity, methyl eicosanoate and methyl decosanoate are poor substrates, overview [Soliman 2007]
Substrates and products in Clostridium tetanomorphum NCTC 543: with p-nitrophenyl esters of different fatty acids as substrates enzyme activity is highest when the acyl chain is short e.g. C2 [Petersen 2006]; tributyrin + H2O -> dibutyrin + butyrate [Petersen 2006]; trilaurin + H2O -> dilaurin + laurate [Petersen 2006]; triolein + H2O -> diolein + oleate [Petersen 2006]; tripalmitin + H2O -> dipalmitin + palmitate [Petersen 2006]
Substrates and products in Aureobasidium pullulans HN2-3: 4-nitrophenyl laurate + H2O -> 4-nitrophenol + laurate [Liu 2008a]; lard + H2O -> ? [Liu 2008a]; olive oil + H2O -> ? [Liu 2008a]; peanut oil + H2O -> ? [Liu 2008a]; soybean oil + H2O -> ? [Liu 2008a]
Substrates and products in Aureobasidium pullulans HN2.3: 4-nitrophenyl laurate + H2O -> 4-nitrophenol + laurate [Liu 2008b]; lard + H2O -> ? [Liu 2008b]; olive oil + H2O -> ? [Liu 2008b]; peanut oil + H2O -> ? (highest hydrolytic activity towards peanut oil) [Liu 2008b]; soybean oil + H2O -> ? [Liu 2008b]
Substrates and products in Alcaligenes sp.: (R,S)-mandelonitrile + vinyl acetate -> (S)-cyano(phenyl)methyl acetate + (R)-mandelonitrite (transesterification) [Xiong 2008]
Inhibitors (-) in Alcaligenes sp.: benzaldehyde (greatly inhibits the enzyme activity) [Xiong 2008]; benzoic acid (greatly inhibits the enzyme activity) [Xiong 2008]
Temperature optimum in Alcaligenes sp.: 40 °C [Xiong 2008]
Substrates and products in Pseudoalteromonas haloplanktis TAC 125: 4-nitrophenyl acetate + H2O -> 4-nitrophenol + acetate [de Pascale 2008]; 4-nitrophenyl hexanoate + H2O -> 4-nitrophenol + hexanoate [de Pascale 2008]; 4-nitrophenyl pentanoate + H2O -> 4-nitrophenol + pentanoate [de Pascale 2008]; tricaprylin + H2O -> ? [de Pascale 2008]; triolein + H2O -> ? [de Pascale 2008]
Substrates and products in Acinetobacter sp. CR9: 4-nitrophenyl acetate + H2O -> 4-nitrophenol + acetate (highest activity with 4-nitrophenyl acetate) [Kasana 2008]; mustard oil + H2O -> ? [Kasana 2008]; olive oil + H2O -> ? [Kasana 2008]; soybean oil + H2O -> ? [Kasana 2008]; tributyrin + H2O -> dibutyrin + butyrate [Kasana 2008]
Substrates and products in Mucor javanicus: high linoleic sunflower oil + H2O -> ? [Utsugi 2009]; high oleic sunflower oil + H2O -> ? [Utsugi 2009]
pH optimum in Mucor javanicus: 7 [Utsugi 2009]
Temperature optimum in Mucor javanicus: 37 °C [Utsugi 2009]
Substrates and products in Penicillium camemberti: high linoleic sunflower oil + H2O -> ? [Utsugi 2009]; high oleic sunflower oil + H2O -> ? [Utsugi 2009]
pH optimum in Penicillium camemberti: 5 [Utsugi 2009]
Temperature optimum in Penicillium camemberti: 30 °C [Utsugi 2009]
Substrates and products in Rhizopus niveus: high linoleic sunflower oil + H2O -> ? [Utsugi 2009]; high oleic sunflower oil + H2O -> ? [Utsugi 2009]
pH optimum in Rhizopus niveus: 7 [Utsugi 2009]
Temperature optimum in Rhizopus niveus: 40 °C [Utsugi 2009]
Substrates and products in Pseudomonas aeruginosa PseA: 4-nitrophenyl acetate + H2O -> 4-nitrophenol + acetate [Gaur 2008b]; 4-nitrophenyl butyrate + H2O -> 4-nitrophenol + butyrate [Gaur 2008b]; 4-nitrophenyl caprate + H2O -> 4-nitrophenol + caprate [Gaur 2008b]; 4-nitrophenyl myristate + H2O -> 4-nitrophenol + myristate [Gaur 2008b]; 4-nitrophenyl palmitate + H2O -> 4-nitrophenol + palmitate [Gaur 2008b]
Substrates and products in Bacillus sp. (in: Bacteria) HH-01: 4-nitrophenyl butyrate + H2O -> 4-nitrophenol + butyrate [Kamijo 2011]; 4-nitrophenyl caprylate + H2O -> 4-nitrophenol + caprylate (at 30°C, the enzyme prefers C8 synthetic substrate (4-nitrophenyl caprylate)to shorter or longer substrates) [Kamijo 2011]; 4-nitrophenyl laurate + H2O -> 4-nitrophenol + laurate [Kamijo 2011]; 4-nitrophenyl palmitate + H2O -> 4-nitrophenol + palmitate [Kamijo 2011]; triacylglycerol + H2O -> diacylglycerol + a carboxylate (the strain HH-01 degrades 1.0% (v/v) edible oil in nutrient broth, almost completely within 10 days) [Kamijo 2011]
Substrates and products in Aspergillus fumigatus CGMCC 2873: 4-nitrophenyl acetate + H2O -> 4-nitrophenol + acetate (100% activity) [Shangguan 2011]; 4-nitrophenyl butyrate + H2O -> 4-nitrophenol + butyrate (about 65% activity compared to 4-nitrophenyl acetate) [Shangguan 2011]; 4-nitrophenyl propionate + H2O -> 4-nitrophenol + propionate (about 60% activity compared to 4-nitrophenyl acetate) [Shangguan 2011]; AFL1-1 has potential enantioselectivity for the ability to catalyze methyl 3-(4-methoxyphenyl) glycidate and methyl 3-phenylglycidate [Shangguan 2011]; almost no activity on long-chained acyl esters such as 4-nitrophenyl palmitate [Shangguan 2011]
Substrates and products in Amycolatopsis mediterranei DSM 43304: 4-nitrophenyl acetate + H2O -> 4-nitrophenol + acetate (about 88% activity compared to 4-nitrophenyl palmitate) [Dheeman 2011]; 4-nitrophenyl butyrate + H2O -> 4-nitrophenol + butyrate (about 90% activity compared to 4-nitrophenyl palmitate) [Dheeman 2011]; 4-nitrophenyl caproate + H2O -> 4-nitrophenol + caproate (second-highest hydrolysis rate, about 95% activity compared to 4-nitrophenyl palmitate) [Dheeman 2011]; the enzyme also uses olive oil (100% activity), corn oil (about 85% activity), castor oil (about 80% activity), sunflower oil (about 95% activity), rape seed oil (about 85% activity), linseed oil (about 75% activity), cotton seed (about 90% activity), and jojoba oil (about 83% activity) as substrates [Dheeman 2011]; trioctanoin + H2O -> ? (about 59% activity compared to olive oil) [Dheeman 2011]
Substrates and products in Yarrowia lipolytica CLIB 122: 4-nitrophenyl acetate + H2O -> 4-nitrophenol + acetate (about 34% activity compared to 4-nitrophenyl decanoate) [Zhao 2011]; 4-nitrophenyl butyrate + H2O -> 4-nitrophenol + butyrate (about 42% activity compared to 4-nitrophenyl butyrate) [Zhao 2011]; 4-nitrophenyl decanoate + H2O -> 4-nitrophenol + decanoate (100% activity) [Zhao 2011]; 4-nitrophenyl hexanoate + H2O -> 4-nitrophenol + hexanoate (about 40% activity compared to 4-nitrophenyl decanoate) [Zhao 2011]; no phospholipid-hydrolyzing activity is detected with Lip9 [Zhao 2011]
Substrates and products in Candida albicans ATCC 10231: 4-nitrophenyl butyrate + H2O -> 4-nitrophenol + butyrate [Lan 2011]; 4-nitrophenyl caprylate + H2O -> 4-nitrophenol + caprylate (highest activity of mutant enzyme S154L/S293L) [Lan 2011]; 4-nitrophenyl laurate + H2O -> 4-nitrophenol + laurate (lowest activity of mutant enzyme S154L/S293L) [Lan 2011]; 4-nitrophenyl palmitate + H2O -> 4-nitrophenol + palmitate [Lan 2011]; the enzyme also uses olive oil and safflower oil as substrates [Lan 2011]
Substrates and products in Pseudomonas mendocina M-37: benzyl propionate + H2O -> benzyl alcohol + propionate (950% activity compared to olive oil) [Dahiya 2010]; the enzyme also uses olive oil (100% activity), mustard oil (96% activity), soybean oil (88.8% activity), palm oil (73% activity), and groundnut oil (92% activity) as substrates [Dahiya 2010]; the lipase possesses 1,3-positional specificity [Dahiya 2010]; tributyrin + H2O -> dibutyrin + butyrate (744% activity compared to olive oil) [Dahiya 2010]; triolein + H2O -> diolein + oleate (110% activity compared to olive oil) [Dahiya 2010]
Substrates and products in Haloarcula sp. G41: 4-nitrophenyl acetate + H2O -> 4-nitrophenol + acetate (12% of the activity with 4-nitrophenyl myristate) [Li 2014]; 4-nitrophenyl butyrate + H2O -> 4-nitrophenol + butyrate (20% of the activity with 4-nitrophenyl myristate) [Li 2014]; 4-nitrophenyl decanoate + H2O -> 4-nitrophenol + decanoate (85% of the activity with 4-nitrophenyl myristate) [Li 2014]; 4-nitrophenyl hexanoate + H2O -> 4-nitrophenol + hexanoate (30% of the activity with 4-nitrophenyl myristate) [Li 2014]; 4-nitrophenyl octanoate + H2O -> 4-nitrophenol + octanoate (70% of the activity with 4-nitrophenyl myristate) [Li 2014]
Substrates and products in Yarrowia lipolytica MSR80: 4-nitrophenyl caproate + H2O -> 4-nitrophenol + caproate (low activity) [Kumari 2012]; 4-nitrophenyl palmitate + H2O -> 4-nitrophenol + palmitate (high activity) [Kumari 2012]; cotton seed oil + H2O -> ? [Kumari 2012]; groundnut oil + H2O -> ? [Kumari 2012]; triolein + H2O -> ? [Kumari 2012]
Natural substrates and products in Chlamydomonas reinhardtii dw15.1: triacylglycerol + H2O -> diacylglycerol + a carboxylate [Li 2012]
Substrates and products in Chlamydomonas reinhardtii dw15.1: monogalactosyldiacylglycerol + H2O -> ? [Li 2012]; olive oil + H2O -> ? [Li 2012]; phosphatidylethanolamine + H2O -> ? [Li 2012]; phosphatidylglycerol + H2O -> ? [Li 2012]
Substrates and products in Saccharolobus solfataricus DSM 1616: 4-nitrophenyl butanoate + H2O -> 4-nitrophenol + butanoate [Choi 2016]; 4-nitrophenyl caprate + H2O -> 4-nitrophenol + caprate [Choi 2016]; 4-nitrophenyl palmitate + H2O -> 4-nitrophenol + palmitate (product: best substrate) [Choi 2016]; enzyme shows broad substrate specificity, exhibiting carboxylesterase activity towards short-chain acyl esters and lipase activity toward long-chain acyl esters including triacylglycerols regardless of saturated and unsaturated fatty acids [Choi 2016]; triolein + 3 H2O -> glycerol + 3 oleate (product: enzyme can hydrolyze all positions of the ester bonds in triolein) [Choi 2016]
Substrates and products in Thermomyces dupontii Stolk: Talaromyces thermophilus lipase (TTL) also hydrolyzes monogalactosyl diacylglycerol (MGDG) and digalactosyl diacylglycerol (DGDG) substrates (EC 3.1.1.26) presented in various forms to the enzyme. The enzyme has galactolipase activity on galactolipid micelles, monomolecular films, and UV-absorbing surface-coated substrate, overview. TTL possesses broad substrate specificity and is active on triglycerides with various acyl chain lengths, phospholipids, and galactolipids [Belhaj 2018]; olive oil + H2O -> ? [Belhaj 2018]; phosphatidylcholine + H2O -> ? (from hen egg) [Belhaj 2018]; tributyrin + H2O -> dibutyrin + butyrate [Belhaj 2018]; trioctanoin + H2O -> dioctanoin + octanoate [Belhaj 2018]
Substrates and products in Rhizopus japonicus NR 400: tricaprin + H2O -> ? [Suzuki 1986]; tricaprylin + H2O -> ? [Suzuki 1986]; tripalmitin + H2O -> palmitic acid + ? [Suzuki 1986]; tristearin + H2O -> stearic acid + ? [Suzuki 1986]
Substrates and products in Geobacillus stearothermophilus L1: substrate is olive oil emulsion [Kim 2000]; 4-nitrophenyl caprylate + H2O -> 4-nitrophenol + caprylate (L1, best substrate) [Sharma 2001]; tributyrin + H2O -> dibutyrin + butyrate [Sharma 2001]
Natural substrates and products in Aspergillus nidulans WG312: 4-nitrophenyl palmitate + H2O -> 4-nitrophenol + palmitate [Mayordomo 2000]
Substrates and products in Aspergillus nidulans WG312: substrate specificity [Mayordomo 2000]; preference toward esters of short- and middle-chain fatty acids [Joseph 2008]
Natural substrates and products in Geobacillus stearothermophilus P1: tricaprylin + H2O -> dicaprylin + caprylate [Sinchaikul 2001]
Substrates and products in Geobacillus stearothermophilus P1: 4-nitrophenyl caprylate + H2O -> 4-nitrophenol + caprylate [Sinchaikul 2001]; substrate specificity, overview [Sinchaikul 2001]; tricaprylin + H2O -> dicaprylin + caprylate (best substrate) [Sinchaikul 2001]
Substrates and products in Candida cyclindraceae: (R/S)-ibuprofen methoxyethyl ester + H2O -> (R)-ibuprofen methoxyethyl ester + (S)-ibuprofen + 2-methoxyethanol [Yamamoto 1990]
pH optimum in Candida cyclindraceae: 5 [Yamamoto 1990]
Temperature optimum in Candida cyclindraceae: 20 °C [Yamamoto 1990]
Application in Candida cyclindraceae: synthesis (production of Ibuprofen, which is an important nonsteroidal antiinflammatory drug) [Yamamoto 1990]
Substrates and products in Arthrobacter sp.: (S,R)-acetic acid 2-methyl-4-oxo-3-prop-2-ynyl-cyclopent-2-enyl ester + H2O -> (R)-4-hydroxy-3-methyl-2-prop-2-ynyl-cyclopent-2-enone + (S)-acetic acid 2-methyl-4-oxo-3-prop-2-ynyl-cyclopent-2-enyl ester + acetate [Hirohara 1998]
pH optimum in Arthrobacter sp.: 7 [Hirohara 1998]
Temperature optimum in Arthrobacter sp.: 40 °C [Hirohara 1998]
Application in Arthrobacter sp.: synthesis (production of (S)-acetic acid 2-methyl-4-oxo-3-prop-2-ynyl-cyclopent-2-enyl ester, which is used as an intermediate in the synthesis of pyrethroids, which are used as insecticides. They show excellent insecticidal activities and a low toxicity in mammals.) [Hirohara 1998]
Substrates and products in Burkholderia plantarii: (R,S)-1-phenylethylamine + ethyl methoxyacetate -> (S)-1-phenylethylamine + 2-methoxy-N-[(1R)-1-phenylethyl]acetamide + ethanol [Balkenhohl 1997]
pH optimum in Burkholderia plantarii: 8 (-9.0) [Balkenhohl 1997]
Temperature optimum in Burkholderia plantarii: 25 °C [Balkenhohl 1997]
Application in Burkholderia plantarii: synthesis (production of (S)-1-phenylethylamine and (R)-phenylethylmethoxyamide, which are intermediates for pharmaceuticals and pesticides and can also be used as chiral synthons in asymmetric synthesis) [Balkenhohl 1997]
Substrates and products in Pseudomonas aeruginosa LST-03: 2,3-dimercaptopropan-1-ol tributyrate + H2O -> ? [Ogino 2004]; tributyrin + H2O -> dibutyrin + butyrate [Ogino 2004]; 2,3-dimercaptopropan-1-ol tributyrate + H2O -> ? (liberation of thiol groups by hydrolysis) [Ogino 2007]
Subunits in Tsukamurella paurometabola: monomer (x * 52000, SDS-PAGE) [Joshi 2006]
Molecular weight in Tsukamurella paurometabola: 52000 Da (about, gel filtration) [Joshi 2006]
Purification in Tsukamurella paurometabola: native enzyme from strain MTCC 6841 13fold by salt precipitation, gel filtration, and anion exchange chromatography [Joshi 2006]

Natural substrates and products in Mus musculus C57BL/6: the enzyme hydrolyzes long-chain fatty acid esters in vivo with a modest substrate preference for C16:1 [Eichmann 2012]; triacylglycerol + H2O -> diacylglycerol + a carboxylate (product: the enzyme specifically generates sn-1,3 and, in the presence of its co-activator CGI-58, sn-1,3 and sn-2,3 diacylglycerol) [Eichmann 2012]
Substrates and products in Mus musculus C57BL/6: trilinolein + H2O -> ? (lowest activity) [Eichmann 2012]; trilinolenin + H2O -> ? [Eichmann 2012]; triolein + H2O -> ? [Eichmann 2012]
Metals and ions in Oncorhynchus mykiss: no activation with ATP alone, cAMP alone or MgCl2 alone. 57% activation with the complete system, containing ATP, cAMP and MgCl2 [Harmon 1993]
Activators (+) in Oncorhynchus mykiss: no activation with ATP alone, cAMP alone or MgCl2 alone. 57% activation with the complete system, containing ATP, cAMP and MgCl2 [Harmon 1993]
Source tissue in Oncorhynchus mykiss: liver [Harmon 1993]
Substrates and products in Burkholderia glumae: catalytic triad of the active center consists of the residues Ser87, Asp263 and His285. These residues are not exposed to the solvent, but a narrow channel connects them with the molecular surface [Lang 1996]
Crystal structure in Burkholderia glumae: crystallized by vapor diffusion in sitting drops using polyethylene glycol and methyl-pentane-diol as precipitants in the presence of beta-octyl-glycopyranoside. Crystal structure of the enzyme is determined by isomorphous replacement and refined at 1.6 A resolution to an R-factor of 17.8% [Lang 1996]

Substrates and products in Pseudomonas fluorescens GK13: 1,2-dilauryl-rac-glycero-3-glutaric acid resorufinester + H2O -> ? [Jไger 1995]; 4-nitrophenyl palmitate + H2O -> 4-nitrophenol + palmitate [Jไger 1995]; substrate specificity of the recombinant extracellular enzyme overexpressed in Escherichia coli [Jไger 1995]; triolein + H2O -> diolein + oleate [Jไger 1995]
Substrates and products in Acinetobacter calcoaceticus BD 413: 4-nitrophenyl palmitate + H2O -> 4-nitrophenol + palmitate [Sharma 2001]; substrates are long acyl chain 4-nitrophenol esters [Sharma 2001]; tributyrin + H2O -> dibutyrin + butyrate [Sharma 2001]
Substrates and products in Bacillus subtilis 168 BsL: 4-nitrophenol butyrate + H2O -> 4-nitrophenol + butyrate [Maruyama 2003]; enzyme does not possess protease activity and does not hydrolyze peptide bonds, no activity with N-benzoyl-L-tyrosine 4-nitroanilide [Maruyama 2003]; tributyrin + H2O -> dibutyrin + butyrate [Maruyama 2003]

Enzyme: EC 3.1.1.3: triacylglycerol lipase.
Protein in Ralstonia sp. M1: gene lipA [Quyen 2005]
Protein in Weizmannia coagulans BTS-3: studied in [Kumar 2005]
Protein in Priestia megaterium ATCC 9885: Q8RJP5 (precursor; precursor strain 370, gene lipA) [Ruiz 2002]
Protein in Geotrichum candidum Y05: studied in [Yan 2007]
Protein in Geobacillus thermoleovorans YN: isolated from desert soil in Egypt, gene lipA [Soliman 2007]
Protein in Clostridium tetanomorphum NCTC 543: studied in [Petersen 2006]
Protein in Aureobasidium pullulans HN2-3: A7UM95 [Liu 2008a]
Protein in Aureobasidium pullulans HN2.3: studied in [Liu 2008b]
Protein in Alcaligenes sp.: studied in [Xiong 2008]
Names used in Alcaligenes sp.: lipase [Xiong 2008]
Protein in Pseudoalteromonas haloplanktis TAC 125: PSHAa0051 (Q3IF07) [de Pascale 2008]
Protein in Acinetobacter sp. CR9: studied in [Kasana 2008]
Protein in Mucor javanicus: studied in [Utsugi 2009]
Names used in Mucor javanicus: lipase M [Utsugi 2009]
Protein in Penicillium camemberti: studied in [Utsugi 2009]
Names used in Penicillium camemberti: lipase G [Utsugi 2009]
Protein in Rhizopus niveus: studied in [Utsugi 2009]
Names used in Rhizopus niveus: Newlase F3G (commercial preparation) [Utsugi 2009]
Protein in Pseudomonas aeruginosa PseA: studied in [Gaur 2008b]
Protein in Bacillus sp. (in: Bacteria) HH-01: studied in [Kamijo 2011]
Protein in Aspergillus fumigatus CGMCC 2873: studied in [Shangguan 2011]
Protein in Amycolatopsis mediterranei DSM 43304: studied in [Dheeman 2011]
Protein in Yarrowia lipolytica CLIB 122: studied in [Zhao 2011]
Protein in Candida albicans ATCC 10231: studied in [Lan 2011]
Protein in Pseudomonas mendocina M-37: studied in [Dahiya 2010]
Protein in Haloarcula sp. G41: studied in [Li 2014]
Protein in Yarrowia lipolytica MSR80: Lip14 (I0CKV2), Lip18 (I0CKV3), Lip8 (Q3HRV6) [Kumari 2012]
Protein in Chlamydomonas reinhardtii dw15.1: studied in [Li 2012]
Protein in Saccharolobus solfataricus DSM 1616: studied in [Choi 2016]
Protein in Thermomyces dupontii Stolk: TTL (F6LQK7) [Belhaj 2018]
Protein in Rhizopus japonicus NR 400: NR 400 [Suzuki 1986]
Protein in Geobacillus stearothermophilus L1: studied in [Kim 2000]; L1 [Sharma 2001]
Protein in Aspergillus nidulans WG312: cultured with olive oil as carbon source or in rich medium [Mayordomo 2000]; studied in [Joseph 2008]
Protein in Geobacillus stearothermophilus P1: Q9L6D3 [Sinchaikul 2001]
Protein in Candida cyclindraceae: studied in [Yamamoto 1990]
Protein in Arthrobacter sp.: studied in [Hirohara 1998]
Protein in Burkholderia plantarii: studied in [Balkenhohl 1997]
Protein in Pseudomonas aeruginosa LST-03: lip3 (Q9KJG6) (gene lip3) [Ogino 2004]; lip9 (A8QYB2) (LST-03 lipase; gene lip9) [Ogino 2007]
Protein in Tsukamurella paurometabola: isolated from from lake Naukuchiatal, Uttaranchal state, India [Joshi 2006]
Names used in Tsukamurella paurometabola: alkaline lipase [Joshi 2006]
Protein in Oncorhynchus mykiss: studied in [Harmon 1993]
Protein in Burkholderia glumae: studied in [Noble 1993]; lip (Q05489) [Lang 1996]
Protein in Acinetobacter calcoaceticus BD 413: studied in [Sharma 2001]
Protein in Bacillus subtilis 168 BsL: gene lipA [Maruyama 2003]

References:
[Suzuki 1986] Suzuki, M.; Yamamoto, H.; Mizugaki, M. Purification and general properties of a metal-insensitive lipase from Rhizopus japonicus NR 400 (1986), J. Biochem., 100, 1207-1213.
[Harmon 1993] Harmon, J.S.; Rieniets, L.M.; Sheridan, M.A. Glucagon and insulin regulate lipolysis in trout liver by altering phosphorylation of triacylglycerol lipase (1993), Am. J. Physiol., 265, R255-R260.
[Noble 1993] Noble, M.E.M.; Cleasby, A.; Johnson, L.N.; Egmond, M.R.; Frenken, L.G.J. The crystal structure of triacylglycerol lipase from Pseudomonas glumar reveals a partially redundant catalytic aspartate (1993), FEBS Lett., 331, 123-128.
[Jไger 1995] Jไger, K.E.; Steinbuechel, A.; Jendrossek, D. Substrate specificities of bacterial polyhydroxyalkanoate depolymerases and lipases: bacterial lipases hydolyze poly(omega-hydroxyalkanoates) (1995), Appl. Environ. Microbiol., 61, 3113-3118.
[Kim 2000] Kim, M.H.; Kim, H.K.; Lee, J.K.; Park, S.Y.; Oh, T.K. Thermostable lipase of Bacillus stearothermophilus: high-level production, purification, and calcium-dependent thermostability (2000), Biosci. Biotechnol. Biochem., 64, 280-286.
[Sharma 2001] Sharma, R.; Chisti, Y.; Banerjee, U.C. Production, purification, characterization, and applications of lipases (2001), Biotechnol. Adv., 19, 627-662.
[Maruyama 2003] Maruyama, T.; Nakajima, M.; Kondo, H.; Kawasaki, K.; Seki, M.; Goto, M. Can lipases hydrolyze a peptide bond? (2003), Enzyme Microb. Technol., 32, 655-657.
[Mayordomo 2000] Mayordomo, I.; Randez-Gil, F.; Prieto, J.A. Isolation, purification, and characterization of a cold-active lipase from Aspergillus nidulans (2000), J. Agric. Food Chem., 48, 105-109.
[Sinchaikul 2001] Sinchaikul, S.; Sookkheo, B.; Phutrakul, S.; Pan, F.M.; Chen, S.T. Optimization of a thermostable lipase from Bacillus stearothermophilus P1: overexpression, purification, and characterization (2001), Protein Expr. Purif., 22, 388-398.
[Yamamoto 1990] Yamamoto, K.; Ueno, Y.; Otsubo, K.; Kawakami, K.; Komatsu, K.I. Production of (S)-(+)-ibuprofen from a nitrile compound by Acinetobacter sp. Strain AK226 (1990), Appl. Environ. Microbiol., 56, 3125-3129.
[Hirohara 1998] Hirohara, H.; Nishizawa, M. Biochemical synthesis of several chemical insecticide intermediates and mechanism of action of relevant enzymes (1998), Biosci. Biotechnol. Biochem., 62, 1-9.
[Balkenhohl 1997] Balkenhohl, F.; Ditrich, K.; Hauer, B.; Lander, W. Optisch aktive Amine durch Lipase-katalysierte Methoxyacetylierung (1997), J. Prakt. Chem., 339, 381-384.
[Ogino 2004] Ogino, H.; Hiroshima, S.; Hirose, S.; Yasuda, M.; Ishimi, K.; Ishikawa, H. Cloning, expression and characterization of a lipase gene (lip3) from Pseudomonas aeruginosa LST-03 (2004), Mol. Genet. Genomics, 271, 189-196.
[Quyen 2005] Quyen, D.T.; Le, T.T.G.; Nguyen, T.T.; Oh, T.K.; Lee, J.K. High-level heterologous expression and properties of a novel lipase from Ralstonia sp. M1 (2005), Protein Expr. Purif., 39, 97-106.
[Kumar 2005] Kumar, S.; Kikon, K.; Upadhyay, A.; Kanwar, S.S.; Gupta, R. Production, purification, and characterization of lipase from thermophilic and alkaliphilic Bacillus coagulans BTS-3 (2005), Protein Expr. Purif., 41, 38-44.
[Joshi 2006] Joshi, G.K.; Kumar, S.; Tripathi, B.N.; Sharma, V. Purification of alkaline lipase of Corynebacterium paurometabolum MTCC 6841 isolated from lake Naukuchiatal, Uttaranchal state, India (2006), Curr. Microbiol., 52, 354-358.
[Ogino 2007] Ogino, H.; Katou, Y.; Akagi, R.; Mimitsuka, T.; Hiroshima, S.; Gemba, Y.; Doukyu, N.; Yasuda, M.; Ishimi, K.; Ishikawa, H. Cloning and expression of gene, and activation of an organic solvent-stable lipase from Pseudomonas aeruginosa LST-03 (2007), Extremophiles, 11, 809-817.
[Ruiz 2002] Ruiz, C.; Blanco, A.; Pastor, F.I.; Diaz, P. Analysis of Bacillus megaterium lipolytic system and cloning of LipA, a novel subfamily I.4 bacterial lipase (2002), FEMS Microbiol. Lett., 217, 263-267.
[Yan 2007] Yan, J.; Yang, J.; Xu, L.; Yan, Y. Gene cloning, overexpression and characterization of a novel organic solvent tolerant and thermostable lipase from Galactomyces geotrichum Y05 (2007), J. Mol. Catal. B, 49, 28-35.
[Soliman 2007] Soliman, N.A.; Knoll, M.; Abdel-Fattah, Y.R.; Schmid, R.D.; Lange, S. Molecular cloning and characterization of thermostable esterase and lipase from Geobacillus thermoleovorans YN isolated from desert soil in Egypt (2007), Process Biochem., 42, 1090-1100.
[Petersen 2006] Petersen, M.; Daniel, R. Purification and characterization of an extracellular lipase from Clostridium tetanomorphum (2006), World J. Microbiol. Biotechnol., 22, 431-435.
[Liu 2008a] Liu, Z.; Li, X.; Chi, Z.; Wang, L.; Li, J.; Wang, X. Cloning, characterization and expression of the extracellular lipase gene from Aureobasidium pullulans HN2-3 isolated from sea saltern (2008), Antonie van Leeuwenhoek, 94, 245-255.
[Liu 2008b] Liu, Z.; Chi, Z.; Wang, L.; Li, J. Production, purification and characterization of an extracellular lipase from Aureobasidium pullulans HN2.3 with potential application for the hydrolysis of edible oils (2008), Biochem. Eng. J., 40, 445-451.
[Joseph 2008] Joseph, B.; Ramteke, P.W.; Thomas, G. Cold active microbial lipases: some hot issues and recent developments (2008), Biotechnol. Adv., 26, 457-470.
[Xiong 2008] Xiong, J.; Wu, J.; Xu, G.; Yang, L. Kinetic study of lipase catalyzed asymmetric transesterification of mandelonitrile in solvent-free system (2008), Chem. Eng. J., 138, 258-263.
[de Pascale 2008] de Pascale, D.; Cusano, A.M.; Autore, F.; Parrilli, E.; di Prisco, G.; Marino, G.; Tutino, M.L. The cold-active Lip1 lipase from the Antarctic bacterium Pseudoalteromonas haloplanktis TAC125 is a member of a new bacterial lipolytic enzyme family (2008), Extremophiles, 12, 311-323.
[Kasana 2008] Kasana, R.C.; Kaur, B.; Yadav, S.K. Isolation and identification of a psychrotrophic Acinetobacter sp. CR9 and characterization of its alkaline lipase (2008), J. Basic Microbiol., 48, 207-212.
[Utsugi 2009] Utsugi, A.; Kanda, A.; Hara, S. Lipase specificity in the transacylation of triacylglycerin (2009), J. Oleo Sci., 58, 123-132.
[Gaur 2008b] Gaur, R.; Gupta, A.; Khare, S.K. Purification and characterization of lipase from solvent tolerant Pseudomonas aeruginosa PseA (2008), Proc. Biochem., 43, 1040-1046.
[Kamijo 2011] Kamijo, T.; Saito, A.; Ema, S.; Yoh, I.; Hayashi, H.; Nagata, R.; Nagata, Y.; Ando, A. Molecular and enzymatic characterization of a subfamily I.4 lipase from an edible oil-degrader Bacillus sp. HH-01 (2011), Antonie van Leeuwenhoek, 99, 179-187.
[Shangguan 2011] Shangguan, J.J.; Liu, Y.Q.; Wang, F.J.; Zhao, J.; Fan, L.Q.; Li, S.X.; Xu, J.H. Expression and characterization of a novel lipase from Aspergillus fumigatus with high specific activity (2011), Appl. Biochem. Biotechnol., 165, 949-962.
[Dheeman 2011] Dheeman, D.S.; Henehan, G.T.; Frias, J.M. Purification and properties of Amycolatopsis mediterranei DSM 43304 lipase and its potential in flavour ester synthesis (2011), Biores. Technol., 102, 3373-3379.
[Zhao 2011] Zhao, H.; Zheng, L.; Wang, X.; Liu, Y.; Xu, L.; Yan, Y. Cloning, expression and characterization of a new lipase from Yarrowia lipolytica (2011), Biotechnol. Lett., 33, 2445-2452.
[Lan 2011] Lan, D.M.; Yang, N.; Wang, W.K.; Shen, Y.F.; Yang, B.; Wang, Y.H. A novel cold-active lipase from Candida albicans: cloning, expression and characterization of the recombinant enzyme (2011), Int. J. Mol. Sci., 12, 3950-3965.
[Dahiya 2010] Dahiya, P.; Arora, P.; Chaudhury, A.; Chand, S.; Dilbaghi, N. Characterization of an extracellular alkaline lipase from Pseudomonas mendocina M-37 (2010), J. Basic Microbiol., 50, 420-426.
[Li 2014] Li, X.; Yu, H.Y. Characterization of an organic solvent-tolerant lipase from Haloarcula sp. G41 and its application for biodiesel production (2014), Folia Microbiol. (Praha), 59, 455-463.
[Lang 1996] Lang, D.; Hofmann, B.; Haalck, L.; Hecht, H.J.; Spener, F.; Schmid, R.D.; Schomburg, D. Crystal structure of a bacterial lipase from Chromobacterium viscosum ATCC 6918 refined at 1.6 angstroms resolution (1996), J. Mol. Biol., 259, 704-717.
[Kumari 2012] Kumari, A.; Gupta, R. Extracellular expression and characterization of thermostable lipases, LIP8, LIP14 and LIP18, from Yarrowia lipolytica (2012), Biotechnol. Lett., 34, 1733-1739.
[Li 2012] Li, X.; Benning, C.; Kuo, M.H. Rapid triacylglycerol turnover in Chlamydomonas reinhardtii requires a lipase with broad substrate specificity (2012), Eukaryot. Cell, 11, 1451-1462.
[Eichmann 2012] Eichmann, T.O.; Kumari, M.; Haas, J.T.; Farese, R.V.; Zimmermann, R.; Lass, A.; Zechner, R. Studies on the substrate and stereo/regioselectivity of adipose triglyceride lipase, hormone-sensitive lipase, and diacylglycerol-O-acyltransferases (2012), J. Biol. Chem., 287, 41446-41457.
[Choi 2016] Choi, Y.-H.; Park, Y.-J.; Yoon, S.-j.; Lee, H.-B. Purification and characterization of a new inducible thermostable extracellular lipolytic enzyme from the thermophilic archaeon Sulfolobus solfataricus P1 (2016), J. Mol. Catal. B, 124, 11-19.
[Belhaj 2018] Belhaj, I.; Amara, S.; Parsiegla, G.; Sutto-Ortiz, P.; Sahaka, M.; Belghith, H.; Rousset, A.; Lafont, D.; Carriere, F. Galactolipase activity of Talaromyces thermophilus lipase on galactolipid micelles, monomolecular films and UV-absorbing surface-coated substrate (2018), Biochim. Biophys. Acta, 1863, 1006-1015 .